Fatty acid degradation in Corynebacterium tuberculostearicum
Subsystem of Corynebacterium tuberculostearicum strain DSM 44922 (BioModels MODEL2407310001), a genome-scale metabolic model of Corynebacterium tuberculostearicum. It holds 5 reactions and 2 genes.
The model assigns no subsystems; reactions are grouped by the KEGG pathway of their KEGG reaction, so a group may be only a fragment of its pathway.

reaction | equation | compartment | EC | gene rule | PMID
ACOAD1f: Acyl-CoA dehydrogenase (butanoyl-CoA) | Butanoyl-CoA + FAD => Crotonoyl-CoA + FADH2 | cytosol | 1.3.3.6, 1.3.8.1, 1.3.8.7, 1.3.99.-, 1.3.99.3 | - | -
ECOAH1: 3-hydroxyacyl-CoA dehydratase (3-hydroxybutanoyl-CoA) | (S)-3-Hydroxybutanoyl-CoA <=> Crotonoyl-CoA + H2O | cytosol | 4.2.1.150, 4.2.1.17, 4.2.1.55 | - | -
FACOAL160: Fatty acid  CoA ligase  hexadecanoate | ATP + CoA + Hexadecanoate (n-C16:0) => AMP + Palmitoyl-CoA (n-C16:0CoA) + Diphosphate | cytosol | 6.2.1.3 | WP_179387323.1 or WP_179387324.1 | -
HACD1i: 3-hydroxyacyl-CoA dehydrogenase (acetoacetyl-CoA) | (S)-3-Hydroxybutanoyl-CoA + NAD+ => Acetoacetyl-CoA + H+ + NADH | cytosol | 1.1.1.35 | - | -
KAT1: 3-ketoacyl-CoA thiolase | Acetoacetyl-CoA + CoA => 2 Acetyl-CoA | cytosol | 2.3.1.9 | - | -